Type: chemical
Organism: Homo sapiens

Targets:
[this chemical] down-regulates ERBB2 by chemical inhibition. Other

Regulator: 6-{4-[(4-ethylpiperazin-1-yl)methyl]phenyl}-N-[(1R)-1-phenylethyl]-7H-pyrrolo[2,3-d]pyrimidin-4-amine
Identifier: CHEBI:40629